Pathway: pentose phosphate pathway
Organism: Shewanella sediminis (strain HAW-EB3)

Class: Carbohydrate degradation

Sub-pathway: D-ribose 5-phosphate from D-ribulose 5-phosphate (non-oxidative stage)
Step 1 of 1: Ribose-5-phosphate isomerase A, gene rpiA (Ssed_0898), UniProt A8FRN6, EC 5.3.1.6
  aldehydo-D-ribose 5-phosphate = D-ribulose 5-phosphate [RHEA:14657]
  Evidence for the pathway: by sequence model

Sub-pathway: D-glyceraldehyde 3-phosphate and beta-D-fructose 6-phosphate from D-ribose 5-phosphate and D-xylulose 5-phosphate (non-oxidative stage)
Step 2 of 3: Transaldolase, gene tal (Ssed_1185), UniProt A8FSH3, EC 2.2.1.2
  D-sedoheptulose 7-phosphate + D-glyceraldehyde 3-phosphate = D-erythrose 4-phosphate + beta-D-fructose 6-phosphate [RHEA:17053]
  Location: Cytoplasm
  Function: Transaldolase involved in the non-oxidative phase in the pentose phosphate pathway. Catalyzes the reversible conversion of sedoheptulose-7-phosphate and D-glyceraldehyde 3-phosphate into erythrose-4-phosphate and beta-D-fructose 6-phosphate. Transaldolase is important for the balance of metabolites in the pentose-phosphate pathway.
  Evidence for the pathway: by sequence model
